NCL: innate immunity interactions
Curated in InnateDB. Organism: Homo sapiens.

- BMI1 physically associates with NCL (physical association). coimmunoprecipitation, epithelial cell, prostate gland, PMID 24457600
- GRK5 physically associates with NCL (physical association). pull down, epithelial cell, breast adenocarcinoma cell line, PMID 22952844
- RNF2 (RING1B) physically associates with NCL (physical association). anti bait coimmunoprecipitation, epithelial cell, prostate gland, PMID 24457600